# nascent polypeptide-associated complex
Organism: Saccharomyces cerevisiae S288C
Source: CYC2008 curated catalogue

Subunits:
BTT1
EGD1
EGD2

Method: Affinity Capture-Western,Co-purification
References: PMID 10219998